MNXR120303: fusaridionone A synthetase

Reaction: diphosphate (MNXM11) + Fusaridione A (MNXM148244) + H(+) (MNXM1) + AMP (MNXM728294) + a soluble [acyl-carrier protein] (MNXM740695) = a (5E,7E,9E,11E,13E)-3,7,11,13-tetramethylpentadeca-5,7,9,11,13-pentaene-2,4-dioyl-[acp] (MNXM147638) + ATP (MNXM3) + L-tyrosine (MNXM76)
Mass and charge balanced.
Compounds:
- diphosphate (MNXM11; chebi:33019), HO7P2, charge -3, SMILES [H]OP(=O)([O-])OP(=O)([O-])[O-]
- Fusaridione A (MNXM148244; chebi:221932), C27H31NO4, charge 0, SMILES C/C=C(C)/C=C(C)/C=C/C=C(C)/C=C/C(=O)[C@@]1(C)C(=O)N[C@@H](CC2=CC=C(O)C=C2)C1=O
- H(+) (MNXM1; mnx:PROTON), H, charge 1, SMILES [H+]
- AMP (MNXM728294; chebi:456215), C10H12N5O7P, charge -2, SMILES NC1=NC=NC2=C1N=CN2[C@@H]1O[C@H](COP(=O)([O-])[O-])[C@@H](O)[C@H]1O
- a soluble [acyl-carrier protein] (MNXM740695; metacycM:ACP), C14H25N3O8PS*2, charge -1, SMILES [*]N[C@@H](COP(=O)([O-])OCC(C)(C)[C@@H](O)C(=O)NCCC(=O)NCCS)C([*])=O
- a (5E,7E,9E,11E,13E)-3,7,11,13-tetramethylpentadeca-5,7,9,11,13-pentaene-2,4-dioyl-[acp] (MNXM147638; metacycM:CPD-17997), C32H47N3O10PS*2, charge -1, SMILES [*]N[C@@H](COP(=O)([O-])OCC(C)(C)[C@@H](O)C(=O)NCCC(=O)NCCSC(=O)C(C)C(=O)/C=C/C(C)=C/C=C/C(C)=C/C(C)=C/C)C([*])=O
- ATP (MNXM3; chebi:30616), C10H12N5O13P3, charge -4, SMILES NC1=NC=NC2=C1N=CN2[C@@H]1O[C@H](COP(=O)([O-])OP(=O)([O-])OP(=O)([O-])[O-])[C@@H](O)[C@H]1O
- L-tyrosine (MNXM76; chebi:58315), C9H11NO3, charge 0, SMILES [NH3+][C@@H](CC1=CC=C(O)C=C1)C(=O)[O-]
EC numbers: 6.3.2

The same reaction in each source database:
- MetaCyc RXN-16699 (fusaridionone A synthetase): a (5E,7E,9E,11E,13E)-3,7,11,13-tetramethylpentadeca-5,7,9,11,13-pentaene-2,4-dioyl-[acp] + L-tyrosine + ATP => fusaridione A + a soluble [acyl-carrier protein] + AMP + diphosphate + H+
